EC 1.15.1.1: superoxide dismutase (BRENDA) (part 7 of 36)
Reaction: 2 superoxide + 2 H+ = O2 + H2O2

Substrates and products (continued):
- O2.- + H+ -> O2 + H2O2; Burkholderia cenocepacia, Burkholderia cenocepacia K56-2, Bos taurus, Bombyx mori, Hyphantria cunea, Rattus norvegicus, Deinococcus radiodurans, Homo sapiens, Helicobacter pylori, Mus musculus, Bacillus cereus, Bacillus cereus 905, Oryctolagus cuniculus, Talaromyces marneffei, Providencia alcalifaciens, Crypthecodinium cohnii [Keith 2007, Deitrich 2007, Yamamoto 2007, Secondo 2008, Abreu 2008, Park 2008, Esposito 2008, Donate 2008, Verreth 2007, Hodyc 2007, Wang 2007, Prabhu 2007, Smyth 2007, Braesen 2007, Gao 2008, Thirach 2007, Chen 2007, Dufernez 2008]
- O2.- + H+ -> O2 + H2O2 (the conserved, active-site residue Tyr34 mediates product inhibition); Homo sapiens [Zheng 2007]
- pyrogallol + ? -> ?; Cordyceps militaris [Wang 2005b]
- pyrogallol + ? -> ? (enzyme inhibits the autooxidation of pyrogallol); uncultured bacterium, Cordyceps militaris [He 2007, Wang 2005a]
- riboflavin + ? -> ?; Solanum lycopersicum, Psidium guajava [Kumar 2004, Sivaprakasam 2004]
- SOD enzyme activity is determined by measuring enzyme ability to inhibit the photochemical reduction of nitrobluetetrazolium; products: (not stated); Aeropyrum pernix [Li 2017]

Cofactors:
- a liganding water molecule is evident; Thermus thermophilus, Escherichia coli [Beyer 1991]

Metals and ions:
- Co-sub-MnSOD does not have any detectable activity. Thermodynamic stability decreases in the order Co-sub-MnSOD, MnSOD, Fe-sub-MnSOD; Clostridioides difficile [Li 2014]
- Cu2+ and Zn2+ binding sites are very close to each other; Bos taurus [Calabrese 1972]
- Cu2+ is not necessarily required; Ginkgo biloba [Duke 1985]
- Cu2+-binding site; Bos taurus [Rigo 1977]
- Mn-SOD contains as well Fe3+, but is only active with manganese; Candida albicans [Lamarre 2001]
- added Zn2+ and Cu2+ do not affect the enzyme activity or structure; Homo sapiens [Shrestha 2016]
- binding ligands: His27, His74, Asp157 and His161 in SodB; Yersinia enterocolitica [Dhar 2013]
- binding ligands: His27, His82, Asp169 and His173 in SodA; Yersinia enterocolitica [Dhar 2013]
- different values of the Mn/Fe ratio in the active site prove that the type of metal is crucial for the regulation of the activity of recombinant SmSOD; Streptococcus mutans [De Vendittis 2010]
- enzyme affinities for copper, zinc, and nickel, overview; Amaranthus hypochondriacus [Montero-Moran 2015]
- enzyme from eukaryotes contains both copper and zinc, enzymes from most prokaryotes contain manganese or iron; Paracoccus denitrificans, Escherichia coli, Geobacillus stearothermophilus, Photobacterium leiognathi, Halobacterium salinarum, Thermoplasma acidophilum, Mycolicibacterium phlei, Caulobacter vibrioides, Methanobacterium bryantii, Bacteroides thetaiotaomicron, Ginkgo biloba, Gordonia bronchialis, Saccharomyces cerevisiae, Bos taurus [Beyer 1991, Cass 1985]
- exposure to a pH of 3.8 in the presence of 8.0 M urea labilizes the manganese and allows the preparation of a colorless and inactive apoenzyme, that can be reconstituted by subsequent treatment with MnCl2; Porphyridium purpureum [Zeinali 2015]
- iron, manganese, and nickel contents are below the detection level; Withania somnifera [Madanala 2011]
- measurement of Cu and Zn content of PschSOD by ICP-MS, zincon, and bathocuproeine protocols; Pisum sativum [Tuteja 2015]
- metal content analysis of the recombinant enzyme; Saccharolobus solfataricus [Yamano 1999a]
- metal content of the enzyme depends on the growth condition: anaerobic culture condition promote a higher Fe-content, aerobic conditions promote a higher Mn-content; Porphyromonas gingivalis [Amano 1990b]
- no MnSOD and Cu/ZnSOD in Crypthecodinium cohnii; Crypthecodinium cohnii [Dufernez 2008]
- no effect on enzyme activity by Cu2+ at 0.1-5 mM; Stemona tuberosa [Niyomploy 2014]
- no effect: Cu2+, Ca2+; Solanum lycopersicum [Kumar 2004]
- no effect: Cu2+, Co2+, Ca2+; Psidium guajava [Sivaprakasam 2004]
- no enzyme activity with Fe2+-reconstituted enzyme; Geobacillus sp. [Zhu 2013]
- no evidence for the presence of either iron or copper/zinc SODs in Phytophthora cinnamomi; Phytophthora cinnamomi [Guzman-Deara 2013]
- overview: metal content; Paracoccus denitrificans, Escherichia coli, Geobacillus stearothermophilus, Photobacterium leiognathi, Halobacterium salinarum, Thermoplasma acidophilum, Mycolicibacterium phlei, Caulobacter vibrioides, Methanobacterium bryantii, Bacteroides thetaiotaomicron, Ginkgo biloba, Gordonia bronchialis, Saccharomyces cerevisiae, Bos taurus [Beyer 1991, Cass 1985]
- presence of Cu and Zn is confirmed by inductively coupled plasma mass spectrometry, metal content analysis reveals a 1/1 molar ratio (metal/protein) for Cu and Zn, without significant amounts of Fe, Mn or Ni; Aspergillus glaucus [Abrashev 2016]
- presence of Cu and Zn is confirmed by inductively coupled plasma mass spectrometry, metal content analysis reveals for SODI molar ratios (metal/protein) for Cu = 0.7 and Zn = 0.4, and for Mn = 0.16; Aspergillus glaucus [Abrashev 2016]
- protein contains no manganese; Pseudoalteromonas haloplanktis [Castellano 2006]
- quantitative determination of an isotopically enriched metalloenzyme containing two different metal isotopes, method development, overview; Bos taurus [Deitrich 2007]
- relevance of the zinc imidazolate bond to the redox properties; Bos taurus [Morpurgo 1976]
- role of copper and zinc in protein conformation and activity; Bos taurus [Rotilio 1972]
- the Fe2+-reconstituted SOD is inactive; Geobacillus sp. EPT3 [Zhu 2014]
- the enzyme contains 6 metal binding sites; Hyphantria cunea [Yamamoto 2007]
- the enzyme contains 7 metal binding sites; Bombyx mori [Yamamoto 2007]
- the enzyme contains no copper, zinc, or manganese; Jatropha curcas [Ou-Yang 2013]
- the enzyme contains no iron; Homo sapiens [Rumfeldt 2009]
- the enzyme selectively chooses the Mn ion as its native cofactor, although Co and Fe ions can stably substitute the Mn ion. Molecular mechanism and structural basis of the metal specificity, preparation of Mn-superoxide dismutase, Fe-Mn-superoxide dismutase, and Co-Mn-superoxide dismutase, the cognate metal characters tuned by the metal microenvironment dominate the metal specificity of the enzyme, overview. The H-bond between Gln178 and Tyr64 in Mn-superoxide dismutase is stronger than that in Fe-Mn-superoxide dismutase, while the coupling between Gln178 and the coordinated solvent of Mn-superoxide dismutase is weaker than that of Fe-Mn-superoxide dismutase. In the oxidized Fe-Mn-superoxide dismutase, tight coupling between Gln178 and the coordination hydroxyl may reduce its redox potential and thus impact its catalytic activity; Clostridioides difficile [Li 2014]
- the purified enzyme contains no Fe; Thermochaetoides thermophila [Guo 2008]
- Al3+ (activates by 10% at 10 mM); Thermus thermophilus [Liu 2011]
- Ca2+ (activates); Triticum aestivum, Pseudoalteromonas sp. ANT506 [Asthir 2011, Wang 2016b]
- Ca2+ (activates slightly by 10% at 5 mM); Stemona tuberosa [Niyomploy 2014]
- Ca2+ (activates the enzyme); Stemona tuberosa [Niyomploy 2013]
- Ca2+ (study on affinity for enzyme-DNA complex and binding parameters. Enzyme-DNA complex shows at least two binding sites for divalent metal ions); Bos taurus [Jiang 2007]
- Cd2+ (activates); Triticum aestivum [Asthir 2011]
- Co2+ (27% stimulation of activity); Solanum lycopersicum [Kumar 2004]
- Co2+ (Co(II) can substitute for zinc in erythrocytes); Bos taurus [Calabrese 1972]
- Co2+ (Co2+ binds at zinc site); Homo sapiens [Banci 1995]
- Co2+ (activates); Triticum aestivum [Asthir 2011]
- Co2+ (the Co ion can stably substitute the native cofactor Mn ion); Clostridioides difficile [Li 2014]
- copper; Radix lethospermi, Metarhizium anisopliae, Bos taurus, Burkholderia cenocepacia [Haddad 2005, Tolfo Bittencourt 2004, Michel 2005, Keith 2007]
- copper (0.68 mol per mol of subunit); Cordyceps militaris [Wang 2005a]
- copper (1 atom per subunit); Nicotiana tabacum [Sheng 2004]
- copper (2 CuZn-type constitutively expressed enzymes plus one induced by exposure of animals to copper); Mytilus edulis [Manduzio 2003]
- copper (coexpression with yeast copper chaperone, copper supplement of medium, about 1 atom per subunit); Homo sapiens [Ahl 2004]
- copper (peculiar axial geometry of copper active sitewith low accessibility to external chelating agents); Caulobacter vibrioides [De Domenico 2006]
- copper (recombinant enzyme, 0.9 mol per mol of subunit, native enzyme, 0.86 mol per mol of subunit); Cordyceps militaris [Wang 2005b]
- copper (wild-type, 0.98 atoms per subunit, mutant H43R, 1.42, mutant A4V, 1.06 atoms per subunit); Homo sapiens [DiDonato 2003]
- Cu (a Cu,Zn superoxide dismutase); Homo sapiens [Rumfeldt 2009]
- Cu (a Cu-Zn SOD, activates); Curcuma longa [Kochhar 2008]
- Cu (a Cu/Zn superoxide dismutase); Deschampsia antarctica [Sanchez-Venegas 2009]
- Cu (a Cu/Zn-SOD); Kluyveromyces marxianus [Nedeva 2009]
- Cu (extracellular CuZnSOD); Argopecten irradians [Bao 2009]
- Cu2+; Paracoccus denitrificans, Escherichia coli, Homo sapiens, Rattus norvegicus, Saccharomyces cerevisiae, Geobacillus stearothermophilus, Zea mays, Photobacterium leiognathi, Halobacterium salinarum, Thermoplasma acidophilum, Mycolicibacterium phlei, Caulobacter vibrioides, Methanobacterium bryantii, Bacteroides thetaiotaomicron, Ginkgo biloba, Gordonia bronchialis, Arachis hypogaea, Cyprinus carpio, Ascaris suum, Pinus sylvestris, Drosophila melanogaster, Bos taurus, Spinacia oleracea, Xenopus laevis, Marchantia paleacea, Aspergillus fumigatus, Anas platyrhynchos domestica, Aspergillus nidulans, Aspergillus niger, Aspergillus flavus, Aspergillus terreus, Citrus limon [Beyer 1991, Cass 1985, Sulochana 1990, Vig 1989, Sanchez-Moreno 1989a, Wingsle 1991, Lee 1981a, Rigo 1975, Rigo 1977, Morpurgo 1976, Jabusch 1980, Marklund 1984, Asayama 1985, Hoshino 1985, Asada 1973, Capo 1990, Vignais 1982, Rotilio 1972, Weser 1972, Tanaka 1996, Holdom 2000, Fujii 1995, Kim 1998, Liu 2002, Holdom 1996]
- Cu2+; further papers [Lin 2002]
- Cu2+ (1 gatom per mol of enzyme); Citrullus lanatus subsp. vulgaris, Gallus gallus [Bueno 1992, Ozturk-Urek 2001]
- Cu2+ (1.1 mol per mol of Cu,Zn-SOD); Brassica oleracea [Walker 1991]
- Cu2+ (1.63-1.78 mol per mol of isoenzyme I); Solanum lycopersicum [Kwiatowski 1986]
- Cu2+ (1.7 mol per mol of enzyme); Homo sapiens [Briggs 1978]
- Cu2+ (1.86-1.97 mol per mol of isoenzyme II); Solanum lycopersicum [Kwiatowski 1986]
- Cu2+ (2 mol of Cu per mol of enzyme); Pisum sativum, Saccharomyces cerevisiae, Bos taurus, Lens culinaris, Neurospora crassa, Drosophila melanogaster, Ginkgo biloba [Sawada 1972, Cass 1985, Fee 1973, Goscin 1972, Federico 1985, Misra 1972, Lee 1981b, Duke 1985]
- Cu2+ (7 isozymes of CuZnSOD); Bambusa oldhamii [Wu 2011]
- Cu2+ (Cu,Zn-SOD mutant H63C); Homo sapiens [Banci 1995]
- Cu2+ (Cu/Zn-SOD); Zea mays, Rattus norvegicus, Arabidopsis thaliana, Nicotiana plumbaginifolia [Wang 2016a]
- Cu2+ (SOD-1, SOD-2 and SOD-4); Zea mays [Baum 1981]
- Cu2+ (a Cu,Zn SOD); Curcuma aromatica, Caragana jubata [Kumar 2014, Kumar 2016]

References:
[Sawada 1972] Sawada, Y.; Ohyama, T.; Yamazaki, I. Preparation and physicochemical properties of green pea superoxide dismutase (1972), Biochim. Biophys. Acta, 268, 305-312.
[Beyer 1991] Beyer, W.; Imlay, J.; Fridovich, I. SODs: varieties and distributions. X-ray crystallography of Mn-SODs and Fe-SODs (1991), Prog. Nucleic Acid Res. Mol. Biol., 40, 221-253.
[Cass 1985] Cass, A.E.G. Superoxide dismutases (1985), Top. Mol. Struct. Biol., 6, 121-156.
[Sulochana 1990] Sulochana, K.N.; Venkaiah, B. Purification of isozymes of superoxide dismutase from groundnut (Arachis hypogea) seedlings (1990), Biochem. Int., 22, 133-140.
[Walker 1991] Walker, J.L.; McLellan, K.M.; Robinson, D.S. Isolation and purification of superoxide dismutase purified from brussels sprouts (Brassica oleracea L. var. bullata sub var. gemmifera) (1991), Food Chem., 41, 1-9.
[Vig 1989] Vig, E.; Gabrielak, T.; Leyko, W.; Nemcsok, J.; Matkovics, B. Purification and characterization of Cu,Zn-superoxide dismutase from common carp liver (1989), Comp. Biochem. Physiol. B, 94, 395-397.
[Sanchez-Moreno 1989a] Sanchez-Moreno, M.; Garcia-Ruiz, M.A.; Sanchez-Navas, A.; Monteoliva, M. Physico-chemical characteristics of superoxide dismutase in Ascaris suum (1989), Comp. Biochem. Physiol. B, 92, 737-740.
[Wingsle 1991] Wingsle, G.; Gardeström, P.; Hällgren, J.E.; Karpinski, S. Isolation, purification, and subcellular localization of isozymes of superoxide dismutase from scots pine (Pinus sylvestris L.) needles (1991), Plant Physiol., 95, 21-28.
[Bueno 1992] Bueno, P.; del Rio, L.A. Purification and properties of glyoxysomal cuprozinc superoxide dismutase from watermelon cotyledons (Citrullus vulgaris Schrad) (1992), Plant Physiol., 98, 331-336.
[Amano 1990b] Amano, A.; Shizukuishi, S.; Tamagawa, H.; Iwakura, K.; Tsunasawa, S.; Tsunemitsu, A. Characterization of superoxide dismutases purified from either anaerobically maintained or aerated Bacteroides gingivalis (1990), J. Bacteriol., 172, 1457-1463.
[Lee 1981a] Lee, Y.M.; Misra, H.P.; Ayala, F.J. Superoxide dismutase in Drosophila melanogaster: biochemical and structural characterization of allozyme variants (1981), Proc. Natl. Acad. Sci. USA, 78, 7052-7055.
[Kwiatowski 1986] Kwiatowski, J.; Kaniuga, Z. Isolation and characterization of cytosolic and chloroplast isoenzymes of Cu,Zn-superoxide dismutase from tomato leaves and their relationship to other Cu,Zn-superoxide dismutases (1986), Biochim. Biophys. Acta, 874, 99-115.
[Rigo 1975] Rigo, A.; Viglino, P.; Rotilio, G. Kinetic study of o2-dismutation by bovine superoxide dismutase. Evidence for saturation of the catalytic sites by O-2 (1975), Biochem. Biophys. Res. Commun., 63, 1013-1018.
[Rigo 1977] Rigo, A.; Terenzi, M.; Viglino, P.; Calabrese, L.; Cocco, D.; Rotilio, G. The binding of copper ions to copper-free bovine superoxide dismutase. Properties of the protein recombined with increasing amounts of copper ions (1977), Biochem. J., 161, 31-35.
[Morpurgo 1976] Morpurgo, L.; Mavelli, I.; Calabrese, L.; Agro, A.F.; Rotilio, G. A ferrocyanide charge-transfer complex of bovine superoxide dismutase. Relevance of the zinc imidazolate bond to the redox properties of the enzyme (1976), Biochem. Biophys. Res. Commun., 70, 607-614.
[Fee 1973] Fee, J.A.; DeCorleto, P.E. Observations on the oxidation-reduction properties of bovine erythrocyte superoxide dismutase (1973), Biochemistry, 12, 4893-4899.
[Jabusch 1980] Jabusch, J.R.; Farb, D.I.; Kerschensteiner, D.A.; Deutsch, H.F. Some sulfhydryl properties and primary structure of human erythrocyte superoxide dismutase (1980), Biochemistry, 19, 2310-2316.
[Briggs 1978] Briggs, R.G.; Fee, J.A. Further characterization of human erythrocyte superoxide dismutase (1978), Biochim. Biophys. Acta, 537, 86-99.
[Marklund 1984] Marklund, S.L. Properties of extracellular superoxide dismutase from human lung (1984), Biochem. J., 220, 269-272.
[Asayama 1985] Asayama, K.; Burr, I.M. Rat superoxide dismutases. Purification, labeling, immunoassay, and tissue concentration (1985), J. Biol. Chem., 260, 2212-2217.
[Hoshino 1985] Hoshino, T.; Ohta, Y.; Ishiguro, I. The effect of sulfhydryl compounds on the catalytic activity of Cu, Zn-superoxide dismutase purified from rat liver (1985), Experientia, 41, 1416-1419.
[Goscin 1972] Goscin, S.A.; Fridovich, I. The purification and properties of superoxide dismutase from Saccharomyces cerevisiae (1972), Biochim. Biophys. Acta, 289, 276-283.
[Asada 1973] Asada, K.; Urano, M.; Takahashi, M. Subcellular location of superoxide dismutase in spinach leaves and preparation and properties of crystalline spinach superoxide dismutase (1973), Eur. J. Biochem., 36, 257-266.
[Federico 1985] Federico, R.; Medda, R.; Floris, G. Superoxide dismutase from Lens esculenta (1985), Plant Physiol., 78, 357-358.
[Capo 1990] Capo, C.R.; Polticelli, F.; Calabrese, L.; Schinina, M.E.; Carri, M.T.; Rotilio, G. The Cu,Zn superoxide dismutase isoenzymes of Xenopus laevis: purification, identification of a heterodimer and differential heat sensitivity (1990), Biochem. Biophys. Res. Commun., 173, 1186-1193.
[Vignais 1982] Vignais, P.M.; Terech, A.; Meyer, C.M.; Henry, M.F. Isolation and characterization of a protein with cyanide-sensitive superoxide dismutase activity from the prokaryote, Paracoccus denitrificans (1982), Biochim. Biophys. Acta, 701, 305-317.
[Rotilio 1972] Rotilio, G.; Calabrese, L.; Bossa, F.; Barra, D.; Agro, A.F.; Mondovi, B. Properties of the apoprotein and role of copper and zinc in protein conformation and enzyme activity of bovine superoxide dismutase (1972), Biochemistry, 11, 2182-2187.
[Baum 1981] Baum, J.A.; Scandalios, J.G. Isolation and characterization of the cytosolic and mitochondrial superoxide dismutases of maize (1981), Arch. Biochem. Biophys., 206, 249-264.
[Misra 1972] Misra, H.P.; Fridovich, I. The purification and properties of superoxide dismutase from Neurospora crassa (1972), J. Biol. Chem., 247, 3410-3414.
[Weser 1972] Weser, U.; Prinz, R.; Schallies, A.; Fretzdorff, A.; Krauss, P.; Voelter, W.; Voetsch, W. Microbial and hepatic cuprein (superoxide dismutase). Isolation and characterisation of cuprein (superoxide dismutase) from Saccharomyces cerevisiae and bovine liver (1972), Hoppe-Seyler's Z. Physiol. Chem., 353, 1821-1831.
[Lee 1981b] Lee, Y.M.; Ayala, F.J.; Misra, H.P. Purification and properties of superoxide dismutase from Drosophila melanogaster (1981), J. Biol. Chem., 256, 8506-8509.
[Duke 1985] Duke, M.V.; Salin, M.L. Purification and characterization of an iron-containing superoxide dismutase from a eucaryote, Ginkgo biloba (1985), Arch. Biochem. Biophys., 243, 305-314.
[Calabrese 1972] Calabrese, L.; Rotilio, G.; Mondovi, B. Cobalt erythrocuprein: preparation and properties (1972), Biochim. Biophys. Acta, 263, 827-829.
[Tanaka 1996] Tanaka, K.; Takio, S.; Yamamoto, I.; Satoh, T. Purification of the cytosolic CuZn-superoxide dismutase (CuZn-SOD) of Marchantia paleacea var. diptera and its resemblance to CuZn-SOD from chloroplasts (1996), Plant Cell Physiol., 37, 523-529.
[Lamarre 2001] Lamarre, C.; LeMay, J.D.; Deslauriers, N.; Bourbonnais, Y. Candida albicans expresses an unusual cytoplasmic manganese-containing superoxide dismutase (SOD3 gene product) upon the entry and during the stationary phase (2001), J. Biol. Chem., 276, 43784-43791.
[Holdom 2000] Holdom, M.D.; Lechenne, B.; Hay, R.J.; Hamilton, A.J.; Monod, M. Production and characterization of recombinant Aspergillus fumigatus Cu,Zn superoxide dismutase and its recognition by immune human sera (2000), J. Clin. Microbiol., 38, 558-562.
[Fujii 1995] Fujii, J.; Myint, T.; Seo, H.G.; Kyanoki, Y.; Ikeda, Y.; Taniguchi, N. Characterization of wild-type and amyotrophic lateral sclerosis-related mutant Cu,Zn-superoxide dismutases overproduced in baculovirus-infected insect cells (1995), J. Neurochem., 64, 1456-1461.
[Kim 1998] Kim, S.M.; Eum, W.S.; Kang, J.H. Expression, purification, and characterization of a familial amyotrophic lateral sclerosis-associated D90A Cu,Zn-superoxide dismutase mutant (1998), Mol. Cells, 8, 478-482.
[Ozturk-Urek 2001] Ozturk-Urek, R.; Tarhan, L. Purification and characterization of superoxide dismutase from chicken liver (2001), Comp. Biochem. Physiol. B, 128, 205-212.
[Liu 2002] Liu, W.; Zhu, R.H.; Li, G.P.; Wang, D.C. cDNA cloning, high-level expression, purification, and characterization of an avian Cu,Zn superoxide dismutase from Peking duck (2002), Protein Expr. Purif., 25, 379-388.
[Holdom 1996] Holdom, M.D.; Hay, R.J.; Hamilton, A.J. The Cu,Zn superoxide dismutases of Aspergillus flavus, Aspergillus niger, Aspergillus nidulans, and Aspergillus terreus: purification and biochemical comparison with the Aspergillus fumigatus Cu,Zn superoxide dismutase (1996), Infect. Immun., 64, 3326-3332.
[Banci 1995] Banci, L.; Bertini, I.; Borsari, M.; Viezzoli, M.S.; Hallewell, R.A. Mutation of the metal-bridging proton-donor His63 residue in human copper, zinc superoxide dismutase. Biochemical and biophysical analysis of the His63-Cys mutant (1995), Eur. J. Biochem., 232, 220-225.
[Lin 2002] Lin, M.W.; Lin, M.T.; Lin, C.T. Copper/zinc-superoxide dismutase from lemon cDNA and enzyme stability (2002), J. Agric. Food Chem., 50, 7264-7270.
[Manduzio 2003] Manduzio, H.; Monsinjon, T.; Rocher, B.; Leboulenger, F.; Galap, C. Characterization of an inducible isoform of the Cu/Zn superoxide dismutase in the blue mussel Mytilus edulis (2003), Aquat. Toxicol., 64, 73-83.
[Haddad 2005] Haddad, N.I.; Yuan, Q. Purification and some properties of Cu,Zn superoxide dismutase from Radix lethospermi seed, kind of Chinese traditional medicine (2005), J. Chromatogr. B, 818, 123-131.
[Kumar 2004] Kumar, S.; Dhillon, S.; Singh, D.; Singh, R. Partial purification and characterization of superoxide dismutase from tomato (Lycopersion esculentum) fruit (2004), J. Food Sci. Nutr., 9, 283-288.
[Sivaprakasam 2004] Sivaprakasam, G.; Singh, D.; Dhillon, S.; Malhotra, S.P.; Ahlawat, T.R.; Singh, R. Purification and characterization of superoxide dismutase from guava (Psidium guajava L.) (2004), Physiol. Mol. Biol. Plants, 10, 59-64.
[Sheng 2004] Sheng, L.; Zheng, X.; Tong, H.; Liu, S.; Du, J.; Liu, Q. Purification and characterization of cytosolic isoenzyme III of Cu,Zn-superoxide dismutase from tobacco leaves (2004), Plant Sci., 167, 1235-1241.
[Ahl 2004] Ahl, I.M.; Lindberg, M.J.; Tibell, L.A.E. Coexpression of yeast copper chaperone (yCCS) and CuZn-superoxide dismutases in Escherichia coli yields protein with high copper contents (2004), Protein Expr. Purif., 37, 311-319.
[Tolfo Bittencourt 2004] Tolfo Bittencourt, S.E.; Amaral de Castro, L.; Estrazulas Farias, S.; Nair Bao, S.; Schrank, A.; Henning Vainstein, M. Purification and ultrastructural localization of a copper-zinc superoxide dismutase (CuZnSOD) from the entomopathogenic and acaricide fungus Metarhizium anisopliae (2004), Res. Microbiol., 155, 681-687.
[He 2007] He, Y.Z.; Fan, K.Q.; Jia, C.J.; Wang, Z.J.; Pan, W.B.; Huang, L.; Yang, K.Q.; Dong, Z.Y. Characterization of a hyperthermostable Fe-superoxide dismutase from hot spring (2007), Appl. Microbiol. Biotechnol., 75, 367-376.
[Michel 2005] Michel, E.; Nauser, T.; Sutter, B.; Bounds, P.L.; Koppenol, W.H. Kinetics properties of Cu,Zn-superoxide dismutase as a function of metal content (2005), Arch. Biochem. Biophys., 439, 234-240.
[De Domenico 2006] De Domenico, I.; Lania, A.; Bonaccorsi di Patti, M.C.; Battistoni, A.; Musci, G.; Desideri, A. Purification and characterization of recombinant Caulobacter crescentus Cu,Zn superoxide dismutase (2006), Biochim. Biophys. Acta, 1764, 105-109.
[Castellano 2006] Castellano, I.; Di Maro, A.; Ruocco, M.R.; Chambery, A.; Parente, A.; Di Martino, M.T.; Parlato, G.; Masullo, M.; De Vendittis, E. Psychrophilic superoxide dismutase from Pseudoalteromonas haloplanktis: biochemical characterization and identification of a highly reactive cysteine residue (2006), Biochimie, 88, 1377-1389.
[Wang 2005a] Wang, Z.; He, Z.; Li, S.; Yuan, Q. Purification and partial characterization of Cu,Zn containing superoxide dismutase from entomogenous fungal species Cordyceps militaris (2005), Enzyme Microb. Technol., 36, 862-869.
[Keith 2007] Keith, K.E.; Valvano, M.A. Characterization of SodC, a periplasmic superoxide dismutase from Burkholderia cenocepacia (2007), Infect. Immun., 75, 2451-2460.
[Wang 2005b] Wang, Z.; He, Z.; Shen, Q.; Gu, Y.; Li, S.; Yuan, Q. Purification and partial characterization of recombinant Cu, Zn containing superoxide dismutase of Cordyceps militaris in E.coli (2005), J. Chromatogr. B, 826, 114-121.
[Jiang 2007] Jiang, W.; Han, Y.; Pan, Q.; Shen, T.; Liu, C. Roles of exogenous divalent metals in the nucleolytic activity of Cu,Zn superoxide dismutase (2007), J. Inorg. Biochem., 101, 667-677.
[DiDonato 2003] DiDonato, M.; Craig, L.; Huff, M.E.; Thayer, M.M.; Cardoso, R.M.F.; Kassmann, C.J.; Lo, T.P.; Bruns, C.K.; Powers,E.T.; Kelly, J.W.; Getzoff, E.D; Tainer, J.A. ALS Mutants o human superoxide dismutase form fibrous aggregates via framework destabilization (2003), J. Mol. Biol., 332, 601-615.
[Yamano 1999a] Yamano, S.; Maruyama, T. An azide-insensitive superoxide dismutase from a hyperthermophilic archaeon, Sulfolobus solfataricus (1999), J. Biochem., 125, 186-193.
[Deitrich 2007] Deitrich, C.L.; Raab, A.; Pioselli, B.; Thomas-Oates, J.E.; Feldmann, J. Chemical preparation of an isotopically enriched superoxide dismutase and its characterization as a standard for species-specific isotope dilution analysis (2007), Anal. Chem., 79, 8381-8390.
[Yamamoto 2007] Yamamoto, K.; Kimura, M.; Aso, Y.; Banno, Y.; Koga, K. Characterization of superoxide dismutase from the fall webworm, Hyphantria cunea: comparison of its properties to superoxide dismutase from the silkworm Bombyx mori (2007), Appl. Entomol. Zool., 42, 465-472.
[Secondo 2008] Secondo, A.; De Mizio, M.; Zirpoli, L.; Santillo, M.; Mondola, P. The Cu-Zn superoxide dismutase (SOD1) inhibits ERK phosphorylation by muscarinic receptor modulation in rat pituitary GH3 cells (2008), Biochem. Biophys. Res. Commun., 376, 143-147.
[Zheng 2007] Zheng, J.; Domsic, J.F.; Cabelli, D.; McKenna, R.; Silverman, D.N. Structural and kinetic study of differences between human and Escherichia coli manganese superoxide dismutases (2007), Biochemistry, 46, 14830-14837.
[Abreu 2008] Abreu, I.A.; Hearn, A.; An, H.; Nick, H.S.; Silverman, D.N.; Cabelli, D.E. The kinetic mechanism of manganese-containing superoxide dismutase from Deinococcus radiodurans: a specialized enzyme for the elimination of high superoxide concentrations (2008), Biochemistry, 47, 2350-2356.
[Park 2008] Park, K.H.; Vincent, I. Presymptomatic biochemical changes in hindlimb muscle of G93A human Cu/Zn superoxide dismutase 1 transgenic mouse model of amyotrophic lateral sclerosis (2008), Biochim. Biophys. Acta, 1782, 462-468.
[Esposito 2008] Esposito, L.; Seydel, A.; Aiello, R.; Sorrentino, G.; Cendron, L.; Zanotti, G.; Zagari, A. The crystal structure of the superoxide dismutase from Helicobacter pylori reveals a structured C-terminal extension (2008), Biochim. Biophys. Acta, 1784, 1601-1606.
[Donate 2008] Donate, F.; Juarez, J.C.; Burnett, M.E.; Manuia, M.M.; Guan, X.; Shaw, D.E.; Smith, E.L.; Timucin, C.; Braunstein, M.J.; Batuman, O.A.; Mazar, A.P. Identification of biomarkers for the antiangiogenic and antitumour activity of the superoxide dismutase 1 (SOD1) inhibitor tetrathiomolybdate (ATN-224) (2008), Br. J. Cancer, 98, 776-783.
[Verreth 2007] Verreth, W.; De Keyzer, D.; Davey, P.C.; Geeraert, B.; Mertens, A.; Herregods, M.C.; Smith, G.; Desjardins, F.; Balligand, J.L.; Holvoet, P. Rosuvastatin restores superoxide dismutase expression and inhibits accumulation of oxidized LDL in the aortic arch of obese dyslipidemic mice (2007), Br. J. Pharmacol., 151, 347-355.
[Hodyc 2007] Hodyc, D.; Snorek, M.; Brtnicky, T.; Herget, J. Superoxide dismutase mimetic tempol inhibits hypoxic pulmonary vasoconstriction in rats independently of nitric oxide production (2007), Exp. Physiol., 92, 945-951.
[Wang 2007] Wang, Y.; Wang, H.; Yang, C.H.; Wang, Q.; Mei, R. Two distinct manganese-containing superoxide dismutase genes in Bacillus cereus: their physiological characterizations and roles in surviving in wheat rhizosphere (2007), FEMS Microbiol. Lett., 272, 206-213.
[Prabhu 2007] Prabhu, H.R.; Nandini, M. Inhibition of selenium dependent glutathione peroxidase and superoxide dismutase in rats by diethyldithiocarbamate: effect of pre-administration of alpha-tocopherol (2007), Indian J. Exp. Biol., 45, 465-468.
[Smyth 2007] Smyth, R.; Munday, M.R.; York, M.J.; Clarke, C.J.; Dare, T.; Turton, J.A. Comprehensive characterization of serum clinical chemistry parameters and the identification of urinary superoxide dismutase in a carbon tetrachloride-induced model of hepatic fibrosis in the female Hanover Wistar rat (2007), Int. J. Exp. Pathol., 88, 361-376.
[Braesen 2007] Braesen, J.H.; Leppaenen, O.; Inkala, M.; Heikura, T.; Levin, M.; Ahrens, F.; Rutanen, J.; Pietsch, H.; Bergqvist, D.; Levonen, A.L.; Basu, S.; Zeller, T.; Kloeppel, G.; Laukkanen, M.O.; Ylae-Herttuala, S. Extracellular superoxide dismutase accelerates endothelial recovery and inhibits in-stent restenosis in stented atherosclerotic Watanabe heritable hyperlipidemic rabbit aorta (2007), J. Am. Coll. Cardiol., 50, 2249-2253.
[Gao 2008] Gao, F.; Koenitzer, J.R.; Tobolewski, J.M.; Jiang, D.; Liang, J.; Noble, P.W.; Oury, T.D. Extracellular superoxide dismutase inhibits inflammation by preventing oxidative fragmentation of hyaluronan (2008), J. Biol. Chem., 283, 6058-6066.
[Thirach 2007] Thirach, S.; Cooper, C.R.; Vanittanakom, P.; Vanittanakom, N. The copper, zinc superoxide dismutase gene of Penicillium marneffei: cloning, characterization, and differential expression during phase transition and macrophage infection (2007), Med. Mycol., 45, 409-417.
[Chen 2007] Chen, X.; Kodama, T.; Iida, T.; Honda, T. Demonstration and characterization of manganese superoxide dismutase of Providencia alcalifaciens (2007), Microbiol. Immunol., 51, 951-961.
[Dufernez 2008] Dufernez, F.; Derelle, E.; Noel, C.; Sanciu, G.; Mantini, C.; Dive, D.; Soyer-Gobillard, M.O.; Capron, M.; Pierce, R.J.; Wintjens, R.; Guillebault, D.; Viscogliosi, E. Molecular characterization of iron-containing superoxide dismutases in the heterotrophic dinoflagellate Crypthecodinium cohnii (2008), Protist, 159, 223-238.
[Sanchez-Venegas 2009] Sanchez-Venegas, J.R.; Dinamarca, J.; Moraga, A.G.; Gidekel, M. Molecular characterization of a cDNA encoding Cu/Zn superoxide dismutase from Deschampsia antarctica and its expression regulated by cold and UV stresses (2009), BMC Res. Notes, 2, 198.
[Bao 2009] Bao, Y.; Li, L.; Wu, Q.; Zhang, G. Cloning, characterization, and expression analysis of extracellular copper/zinc superoxide dismutase gene from bay scallop Argopecten irradians (2009), Fish Shellfish Immunol., 27, 17-25.
[Nedeva 2009] Nedeva, T.; Dolashka-Angelova, P.; Moshtanska, V.; Voelter, W.; Petrova, V.; Kujumdzieva, A. Purification and partial characterization of Cu/Zn superoxide dismutase from Kluyveromyces marxianus yeast (2009), J. Chromatogr. B, 877, 3529-3536.
[Rumfeldt 2009] Rumfeldt, J.A.; Lepock, J.R.; Meiering, E.M. Unfolding and folding kinetics of amyotrophic lateral sclerosis-associated mutant Cu,Zn superoxide dismutases (2009), J. Mol. Biol., 385, 278-298.
[Guo 2008] Guo, F.X.; Shi-Jin, E.; Liu, S.A.; Chen, J.; Li, D.C. Purification and characterization of a thermostable MnSOD from the thermophilic fungus Chaetomium thermophilum (2008), Mycologia, 100, 375-380.
[Kochhar 2008] Kochhar, S.; Kochhar, V.K. Identification and characterization of a super-stable Cu-Zn SOD from leaves of turmeric (Curcuma longa L.) (2008), Planta, 228, 307-318.
[Liu 2011] Liu, J.; Yin, M.; Zhu, H.; Lu, J.; Cui, Z. Purification and characterization of a hyperthermostable Mn-superoxide dismutase from Thermus thermophilus HB27 (2011), Extremophiles, 15, 221-226.
[De Vendittis 2010] De Vendittis, A.; Amato, M.; Mickniewicz, A.; Parlato, G.; De Angelis, A.; Castellano, I.; Rullo, R.; Riccitiello, F.; Rengo, S.; Masullo, M.; De Vendittis, E. Regulation of the properties of superoxide dismutase from the dental pathogenic microorganism Streptococcus mutans by iron- and manganese-bound co-factor (2010), Mol. Biosyst., 6, 1973-1982.
[Wu 2011] Wu, T.H.; Liao, M.H.; Kuo, W.Y.; Huang, C.H.; Hsieh, H.L.; Jinn, T.L. Characterization of copper/zinc and manganese superoxide dismutase in green bamboo (Bambusa oldhamii): Cloning, expression and regulation (2011), Plant Physiol. Biochem., 49, 195-200.
[Ou-Yang 2013] Ou-Yang, C.; Cai, F.; Gao, S.; Niu, B.; Wang, S.; Chen, F. Cloning, overexpression, purification, and characterization of a new iron superoxide dismutase from Jatropha curcas (2013), Biotechnol. Appl. Biochem., 59, 338-345.
[Madanala 2011] Madanala, R.; Gupta, V.; Deeba, F.; Upadhyay, S.K.; Pandey, V.; Singh, P.K.; Tuli, R. A highly stable Cu/Zn superoxide dismutase from Withania somnifera plant: gene cloning, expression and characterization of the recombinant protein (2011), Biotechnol. Lett., 33, 2057-2063.
[Li 2014] Li, W.; Wang, H.; Chen, Z.; Ye, Q.; Tian, Y.; Xu, X.; Huang, Z.; Li, P.; Tan, X. Probing the metal specificity mechanism of superoxide dismutase from human pathogen Clostridium difficile (2014), Chem. Commun. (Camb. ), 50, 584-586.
[Asthir 2011] Asthir, B.; Koundal, A.; Bains, N.S. Kinetic properties of cell wall bound superoxide dismutase in leaves of wheat (Triticum aestivum L.) following stripe rust (Puccinia striiformis) infection (2011), Indian J. Biochem. Biophys., 48, 341-345.
[Dhar 2013] Dhar, M.S.; Gupta, V.; Virdi, J.S. Detection, distribution and characterization of novel superoxide dismutases from Yersinia enterocolitica Biovar 1A (2013), PLoS ONE, 8, e63919.
[Niyomploy 2013] Niyomploy, P.; Boonsombat, R.; Karnchanatat, A.; Sangvanich, P. A superoxide dismutase purified from the roots from Stemona tuberosa (2013), Prep. Biochem. Biotechnol., 12, 663-679.
[Guzman-Deara 2013] Guzman-Deara, J.; Reyes-De la Cruz, H.; Beltran-Pena, E.M.; Castro-Mercado, E.; Garcia-Pineda, E. Identification and characterization of superoxide dismutase in Phytophthora cinnamomi (2013), Protoplasma, 250, 779-785.
[Zhu 2013] Zhu, Y.; Wang, G.; Ni, H.; Xiao, A.; Cai, H. Cloning and characterization of a new manganese superoxide dismutase from deep-sea thermophile Geobacillus sp. EPT3 (2013), World J. Microbiol. Biotechnol., 30, 1347-1357.
[Montero-Moran 2015] Montero-Moran, G.M.; Sampedro, J.G.; Saab-Rincon, G.; Cervantes-Gonzalez, M.A.; Huerta-Ocampo, J.A.; De Leon-Rodriguez, A.; Barba de la Rosa, A.P. Biochemical and molecular characterization of a novel Cu/Zn superoxide dismutase from Amaranthus hypochondriacus L. an intrinsically disordered protein (2015), Appl. Biochem. Biotechnol., 176, 2328-2345 .
[Wang 2016a] Wang, W.; Xia, M.X.; Chen, J.; Yuan, R.; Deng, F.N.; Shen, F.F. Gene expression characteristics and regulation mechanisms of superoxide dismutase and its physiological roles in plants under stress (2016), Biochemistry (Moscow), 81, 465-480 .
[Li 2017] Li, M.; Guo, S.; Li, X.; Wang, Q.; Zhu, L.; Yin, C.; Wang, W. Engineering a highly thermostable and stress tolerant superoxide dismutase by N-terminal modification and metal incorporation (2017), Biotechnol. Bioprocess Eng., 22, 725-733 .
[Tuteja 2015] Tuteja, N.; Mishra, P.; Yadav, S.; Tajrishi, M.; Baral, S.; Sabat, S.C. Heterologous expression and biochemical characterization of a highly active and stable chloroplastic CuZn-superoxide dismutase from Pisum sativum (2015), BMC Biotechnol., 15, 3-3 .
[Abrashev 2016] Abrashev, R.; Feller, G.; Kostadinova, N.; Krumova, E.; Alexieva, Z.; Gerginova, M.; Spasova, B.; Miteva-Staleva, J.; Vassilev, S.; Angelova, M. Production, purification, and characterization of a novel cold-active superoxide dismutase from the Antarctic strain Aspergillus glaucus 363 (2016), Fungal Biol., 120, 679-689 .
[Zeinali 2015] Zeinali, F.; Homaei, A.; Kamrani, E. Sources of marine superoxide dismutases characteristics and applications (2015), Int. J. Biol. Macromol., 79, 627-637 .
[Wang 2016b] Wang, Q.F.; Wang, Y.F.; Hou, Y.H.; Shi, Y.L.; Han, H.; Miao, M.; Wu, Y.Y.; Liu, Y.P.; Yue, X.N.; Li, Y.J. Cloning, expression and biochemical characterization of recombinant superoxide dismutase from Antarctic psychrophilic bacterium Pseudoalteromonas sp. ANT506 (2016), J. Basic Microbiol., 56, 753-761 .
[Shrestha 2016] Shrestha, P.; Yun, J.H.; Kim, W.T.; Kim, T.Y.; Lee, W. Cloning, purification, and characterization of recombinant human extracellular superoxide dismutase in SF9 insect cells (2016), Mol. Cells, 39, 242-249 .
[Niyomploy 2014] Niyomploy, P.; Boonsombat, R.; Karnchanatat, A.; Sangvanich, P. A superoxide dismutase purified from the roots from Stemona tuberosa (2014), Prep. Biochem. Biotechnol., 44, 663-679 .
[Kumar 2014] Kumar, A.; Kaachra, A.; Bhardwaj, S.; Kumar, S. Copper, zinc superoxide dismutase of Curcuma aromatica is a kinetically stable protein (2014), Process Biochem., 49, 1288-1296 .
[Kumar 2016] Kumar, A.; Sharma, M.; Bhardwaj, P.; Vats, S.; Singh, D.; Kumar, S. Copper, zinc superoxide dismutase from Caragana jubata a thermostable enzyme that functions under a broad pH and temperature window (2016), Process Biochem., 51, 1434-1444 .
[Zhu 2014] Zhu, Y.; Wang, G.; Ni, H.; Xiao, A.; Cai, H. Cloning and characterization of a new manganese superoxide dismutase from deep-sea thermophile Geobacillus sp. EPT3 (2014), World J. Microbiol. Biotechnol., 30, 1347-1357 .